dTDPLrhamnose biosynthesis (BRENDA pathway; reactions matched in BKMS-react)

- dTDP-4-dehydro-6-deoxyglucose reductase (EC 1.1.1.266); dTDP-4-dehydro-6-deoxyglucose reductase [NAD(P)H] (EC 1.1.1.B28): dTDP-alpha-D-fucopyranose + NADP+ = dTDP-4-dehydro-6-deoxy-alpha-D-glucose + NADPH + H+
   note: natural substrates
   ids: KEGG R05687; MetaCyc 1.1.1.266-RXN,RXN-14532; BRENDA BR26046
- dTDP-fucopyranose mutase (EC 5.4.99.59): dTDP-alpha-D-fucopyranose = dTDP-alpha-D-fucofuranose
   note: natural substrates
   ids: BRENDA BR50725
- dTDP-4-dehydrorhamnose reductase (EC 1.1.1.133) [Escherichia coli K-12 rfbD; Arabidopsis thaliana NRS/ER]: dTDP-beta-L-rhamnose + NADP+ = dTDP-4-dehydro-beta-L-rhamnose + NADPH + H+
   note: natural substrates
   ids: KEGG R02777; MetaCyc DTDPDEHYRHAMREDUCT-RXN; SABIO-RK 2654; BRENDA BR29200,BS187147
- dTDP-4-amino-4,6-dideoxy-D-glucose transaminase (EC 2.6.1.33); dTDP-4-amino-4,6-dideoxy-alpha-D-glucopyranose transaminase (EC 2.6.1.B6): dTDP-4-amino-4,6-dideoxy-alpha-D-glucose + 2-oxoglutarate = dTDP-4-dehydro-6-deoxy-alpha-D-glucose + L-glutamate
   note: natural substrates
   ids: KEGG R02773; MetaCyc 2.6.1.33-RXN; SABIO-RK 2650; BRENDA BR47685
- dTDP-3-amino-3,4,6-trideoxy-alpha-D-glucose transaminase (EC 2.6.1.106): dTDP-3-amino-3,4,6-trideoxy-alpha-D-glucose + 2-oxoglutarate = dTDP-3-dehydro-4,6-deoxy-alpha-D-glucose + L-glutamate
   note: natural substrates
   ids: KEGG R06426; MetaCyc RXN-12768; BRENDA BR49904
- glucose-1-phosphate thymidylyltransferase (EC 2.7.7.24) [Escherichia coli K-12 rfbA, rffH; Bacillus subtilis subsp. subtilis str. 168 rmlA]; UTP-monosaccharide-1-phosphate uridylyltransferase (EC 2.7.7.64) [Arabidopsis thaliana USP]; UTP-glucose-1-phosphate uridylyltransferase (EC 2.7.7.9) [Homo sapiens UGP2; Mus musculus Ugp2; Saccharomyces cerevisiae S288C UGP1, YHL012W; Escherichia coli K-12 galF, galU; Arabidopsis thaliana GLCNAC1PUT2, UGP1, UGP2, UGP3; Bacillus subtilis subsp. subtilis str. 168 gtaB, yngB, ytdA]: dTTP + alpha-D-glucose 1-phosphate = diphosphate + dTDP-alpha-D-glucose
   note: natural substrates
   ids: KEGG R02328; MetaCyc DTDPGLUCOSEPP-RXN; SABIO-RK 2281,8935; BRENDA BR47871,BS426212
- dTDP-4-amino-4,6-dideoxy-D-glucose ammonia-lyase (EC 4.3.1.30): dTDP-4-amino-4,6-dideoxy-alpha-D-glucopyranose + S-adenosyl-L-methionine + reduced acceptor = dTDP-3-dehydro-4,6-dideoxy-alpha-D-glucopyranose + NH3 + L-methionine + 5'-deoxyadenosine + acceptor
   note: radical SAM; The enzyme is involved in biosynthesis of TDP-D-desosamine. It contains an [4Fe-4S] cluster |CITS: [19746907]|. This enzyme is a member of the 'AdoMet radical' (radical SAM) family. The reaction starts by using an electron from the reduced form of the enzyme's [4Fe-4S] cluster to split S-adenosyl-L-methionine into methionine and the radical 5-deoxyadenosin-5'-yl.; natural substrates, generic
   ids: KEGG R08583; MetaCyc RXN-12769; BRENDA BR49954
- dTDP-4-dehydro-6-deoxy-alpha-D-gulose 4-ketoreductase (EC 1.1.1.364): dTDP-6-deoxy-alpha-D-allose + NADP+ = dTDP-4-dehydro-6-deoxy-alpha-D-gulose + NADPH + H+
   note: natural substrates
   ids: MetaCyc RXN-15048; BRENDA BR50819
- dTDP-3,4-didehydro-2,6-dideoxy-alpha-D-glucose 3-reductase (EC 1.1.1.384): dTDP-4-dehydro-2,6-dideoxy-alpha-D-glucose + NADP+ = dTDP-3,4-didehydro-2,6-dideoxy-alpha-D-glucose + NADPH + H+
   note: natural substrates
   ids: KEGG R05526; MetaCyc RXN-16262; BRENDA BR51206
- dTDP-4-dehydro-6-deoxy-alpha-D-glucopyranose 2,3-dehydratase (EC 4.2.1.159): dTDP-4-dehydro-6-deoxy-alpha-D-glucopyranose = dTDP-3,4-didehydro-2,6-dideoxy-alpha-D-glucose + H2O
   note: natural substrates
   ids: KEGG R05518; MetaCyc RXN-16567; BRENDA BR51535
- dTDP-4-dehydrorhamnose 3,5-epimerase (EC 5.1.3.13) [Escherichia coli K-12 rfbC; Arabidopsis thaliana NRS/ER]: dTDP-4-dehydro-6-deoxy-alpha-D-glucose = dTDP-4-dehydro-beta-L-rhamnose
   note: natural substrates
   ids: KEGG R06514; MetaCyc DTDPDEHYDRHAMEPIM-RXN; SABIO-RK 2651; BRENDA BR188,BS368619
- dTDP-4-dehydro-6-deoxy-D-glucose 3-epimerase (EC 5.1.3.27): dTDP-4-dehydro-6-deoxy-alpha-D-glucose = dTDP-4-dehydro-6-deoxy-alpha-D-gulose
   note: natural substrates
   ids: KEGG R06437; MetaCyc RXN-14707; BRENDA BR50724
- dTDP-glucose 4,6-dehydratase (EC 4.2.1.46) [Escherichia coli K-12 rfbB, rffG; Bacillus subtilis subsp. subtilis str. 168 rfbB]; UDP-glucose 4,6-dehydratase (EC 4.2.1.76) [Homo sapiens TGDS; Mus musculus Tgds; Arabidopsis thaliana RHM1, RHM2, RHM3]: dTDP-alpha-D-glucose = dTDP-4-dehydro-6-deoxy-alpha-D-glucose + H2O
   note: natural substrates
   ids: KEGG R06513; MetaCyc DTDPGLUCDEHYDRAT-RXN; SABIO-RK 2648,8948; BRENDA BR425
Gene names in square brackets are Swiss-Prot proteins with that EC number.